FMN biosynthesis in Haloarcula marismortui (strain ATCC 43049 / DSM 3752 / JCM 8966 / VKM B-1809) (Halobacterium marismortui)

Class: Cofactor biosynthesis

Sub-pathway: FMN from riboflavin (CTP route)
Step 1 of 1: Riboflavin kinase, gene ribK (rrnAC3074), UniProt Q5UY62, EC 2.7.1.161
  riboflavin + CTP = CDP + FMN + H(+) [RHEA:25021]
  Cofactors: Mg(2+)
